PPARG: innate immunity interactions
Curated in InnateDB. Organism: Homo sapiens.

CEP350 physically associates with PPARD (physical association). pull down, PMID 15615782
CEP350 physically associates with PPARG (physical association). pull down, PMID 15615782
NR3C1 physically associates with PPARG (physical association). anti bait coimmunoprecipitation, smooth muscle cell, aorta smooth muscle cell line, PMID 15531761
PPARG physically associates with CCL11 promoter (physical association; CCL11 DNA). chromatin immunoprecipitation assay, smooth muscle cell, aorta smooth muscle cell line, PMID 15531761